Regulon: CadR-PbrR regulon
Species: Verminephrobacter eiseniae EF01-2
Database: RegPrecise 3
Biological process: Lead resistance; Cadmium resistance
Effector: Lead ion, (Pb2+); Cadmium, ion (Cd2+)
Regulator family: MerR
Regulator locus tag: Veis_2831
Regulog: CadR-PbrR - Comamonadaceae
Regulator type: Transcription factor
Regulation mode: activator
Size: 2 genes in 2 operons
Method: comparative genomics reconstruction; positions are relative to the first gene's start codon

Regulated operons:
Operon czcD
  Site: ACCATCGATCGACTCCAGGGT at -68 (score 4.7)
  czcD (Veis_1666): Co/Zn/Cd efflux protein
Operon czcD
  Site: ACCCTAGAGTTGCTACAGGGT at -57 (score 6.2)
  czcD (Veis_2983): Co/Zn/Cd efflux protein
